PROP1 (PROP paired-like homeobox 1)
Homo sapiens, CollecTRI2

Regulator class: DNA-binding transcription factor
Content: signed links from curated resources and from text mining of abstracts (ExTRI2); counts in brackets are statements of an increase or a decrease

Activated targets (19):
- LHB (luteinizing hormone subunit beta): GEREDB; PMID 17032749
- MMP19 (matrix metallopeptidase 19): ExTRI2; PMID 6555070
- ALDH1A2 (aldehyde dehydrogenase 1 family member A2): ExTRI2; PMID 31913463
- POU1F1 (POU class 1 homeobox 1): ExTRI2, HTRI, GEREDB, NTNU Curated (12 up, 1 down); PMID 18653712, 20381582, 17445765, 23732115, 10199788, 10890192, 8612966, 9462743 and 5 more
- MMP15 (matrix metallopeptidase 15): ExTRI2; PMID 6555070
- CARTPT (CART prepropeptide): ExTRI2 (2 up, 0 down); PMID 27685990
- SIX3 (SIX homeobox 3): ExTRI2; PMID 7207704
- GHRHR (growth hormone releasing hormone receptor): ExTRI2; PMID 20381582
- CGA (glycoprotein hormones, alpha polypeptide): GEREDB, NTNU Curated (2 up, 0 down); PMID 17032749
- MMP2 (matrix metallopeptidase 2): ExTRI2; PMID 6555070
- FSHB (follicle stimulating hormone subunit beta): ExTRI2, GEREDB, NTNU Curated (3 up, 0 down); PMID 15474519, 17445765, 16394624, 17032749
- PRL (prolactin): ExTRI2, GEREDB (7 up, 0 down); PMID 12960004, 20381582, 27190246, 19031010, 10698595, 15472175
- TLE3 (TLE family member 3, transcriptional corepressor): ExTRI2; PMID 12907761
- FOXL2 (forkhead box L2): ExTRI2; PMID 16840539
- NOTCH2 (notch receptor 2): ExTRI2, GEREDB (4 up, 0 down); PMID 14732396, 27351100, 16840533
- ZEB2 (zinc finger E-box binding homeobox 2): ExTRI2; PMID 27351100
- GGH (gamma-glutamyl hydrolase): ExTRI2 (5 up, 0 down); PMID 20381582, 15472175, 19031010, 10698595, 15591534
- TSHB (thyroid stimulating hormone subunit beta): ExTRI2; PMID 20381582
- GLI2 (GLI family zinc finger 2): ExTRI2; PMID 27351100

Repressed targets (17):
- AMH (anti-Mullerian hormone): ExTRI2; PMID 34794884
- ASCL1 (achaete-scute family bHLH transcription factor 1): ExTRI2; PMID 18996108
- BCL2 (BCL2 apoptosis regulator): ExTRI2; PMID 17611063
- CASP3 (caspase 3): ExTRI2, GEREDB (1 up, 1 down); PMID 16556738, 17611063
- CDH2 (cadherin 2): ExTRI2 (1 up, 1 down); PMID 18996108
- GH1 (growth hormone 1): ExTRI2 (1 up, 1 down); PMID 12960004, 12652188
- HESX1 (HESX homeobox 1): ExTRI2; PMID 27351100, 8961267
- IGF1 (insulin like growth factor 1): ExTRI2; PMID 20561541
- IRS1 (insulin receptor substrate 1): ExTRI2; PMID 20197085
- OTOG (otogelin): ExTRI2; PMID 9625297
- OTX2 (orthodenticle homeobox 2): ExTRI2; PMID 21828248
- POMC (proopiomelanocortin): ExTRI2; PMID 10329025
- POU3F4 (POU class 3 homeobox 4): ExTRI2 (0 up, 3 down); PMID 9625297
- RBM3 (RNA binding motif protein 3): ExTRI2; PMID 33385482
- SOX21 (SRY-box transcription factor 21): ExTRI2 (0 up, 2 down); PMID 9625297
- TGFB1 (transforming growth factor beta 1): ExTRI2 (1 up, 1 down); PMID 17611063, 36683433
- TIMP3 (TIMP metallopeptidase inhibitor 3): ExTRI2; PMID 6555070

Targets with no sign in the literature, given a positive sign by the database's default rules (4):
- CLDN23 (claudin 23): ExTRI2; PMID 27351100
- CTNNB1 (catenin beta 1): ExTRI2; PMID 30085028
- OTOF (otoferlin): ExTRI2; PMID 22143287
- TLE2 (TLE family member 2, transcriptional corepressor): GEREDB; PMID 12907761
